González-Domenech2012_MetabolicNetwork_iCG238 (BioModels MODEL1110130000): Glycolysis/Gluconeogenesis
Organism: Blattabacterium cuenoti
9 reactions and 11 genes.

1. enolase (ENO), EC 4.2.1.11
   D-Glycerate 2-phosphate_C3H4O7P <-> H2O_H2O + Phosphoenolpyruvate_C3H2O6P  (cytosol)
   Genes: BLBBGE_264

2. fructose-bisphosphatase (FBP), EC 3.1.3.11
   D-Fructose 1,6-bisphosphate_C6H10O12P2 + H2O_H2O -> D-Fructose 6-phosphate_C6H11O9P + Phosphate_HO4P  (cytosol)
   Genes: BLBBGE_509

3. glyceraldehyde-3-phosphate dehydrogenase (GAPD), EC 1.2.1.12
   Glyceraldehyde 3-phosphate_C3H5O6P + Nicotinamide adenine dinucleotide_C21H26N7O14P2 + Phosphate_HO4P <-> 3-Phospho-D-glyceroyl phosphate_C3H4O10P2 + H+_H + Nicotinamide adenine dinucleotide - reduced_C21H27N7O14P2  (cytosol)
   Genes: BLBBGE_043

4. phosphoglycerate kinase (PGK), EC 2.7.2.3
   3-Phospho-D-glycerate + ATP_C10H12N5O13P3 <-> 3-Phospho-D-glyceroyl phosphate_C3H4O10P2 + ADP_C10H12N5O10P2  (cytosol)
   Genes: BLBBGE_294

5. fructose-bisphosphate aldolaseA (FBAa), EC 4.1.2.13
   D-Fructose 1,6-bisphosphate_C6H10O12P2 <-> Dihydroxyacetone phosphate_C3H5O6P + Glyceraldehyde 3-phosphate_C3H5O6P  (cytosol)
   Genes: BLBBGE_476

6. fructose-bisphosphate aldolaseB (FBAb), EC 4.1.2.13
   D-Fructose 1-phosphate_C6H11O9P <-> Dihydroxyacetone phosphate_C3H5O6P + D-Glyceraldehyde_C3H6O3  (cytosol)
   Genes: BLBBGE_476

7. triose-phosphate isomerase (TPI), EC 5.3.1.1
   Dihydroxyacetone phosphate_C3H5O6P <-> Glyceraldehyde 3-phosphate_C3H5O6P  (cytosol)
   Genes: BLBBGE_104

8. pyruvate dehydrogenase (PDH), EC 1.2.1, 1.2.1.51, 1.2.4.1
   Coenzyme A_C21H32N7O16P3S + Nicotinamide adenine dinucleotide_C21H26N7O14P2 + Pyruvate_C3H3O3 -> Acetyl-CoA_C23H34N7O17P3S + CO2_CO2 + Nicotinamide adenine dinucleotide - reduced_C21H27N7O14P2  (cytosol)
   Genes: (BLBBGE_099) and (BLBBGE_098) and (BLBBGE_147) and (BLBBGE_446)

9. phosphoglycerate mutase (PGM), EC 5.4.2.1
   D-Glycerate 2-phosphate_C3H4O7P <-> 3-Phospho-D-glycerate  (cytosol)
   Genes: BLBBGE_231

Genes: BLBBGE_264, BLBBGE_476, BLBBGE_509, BLBBGE_043, BLBBGE_099, BLBBGE_098, BLBBGE_147, BLBBGE_446, BLBBGE_294, BLBBGE_231, BLBBGE_104